Complex: DNA (cytosine-5)-methyltransferase 3B complex
Organism: Homo sapiens
Complex Portal accession: CPX-6276
Also called: DNMT3B–3L complex
Assembly: Heterotetramer

DNA methyltransferase, which methylates DNA by a non-cooperative or processive mechanism. Required for genome-wide de novo methylation, a major epigenetic mechanism that controls gene expression, genomic stability, and cell differentiation. Predominantly occurs at the C-5 position of cytosine within the symmetric CpG dinucleotide, affecting approximately 70-80% of the CpG sites throughout the genome. Also responsible fornon-CpG methylation (mainly CpA ) in oocytes, embryonic stem cells, and neural cells DNA. the DNMT3B–3L complex plays a role in early embryonic development and in minor satellite repeat methylation. Methylates pericentric satellite repeats and actively transcribed genes within the gene body to prevent spurious transcription initiation.

Properties: The DNMT3B–3L complex binds and encloses DNA via the catalytic and target recognition domains. The CpG site is clamped by the two loops from two different sides of the DNA molecule, with the catalytic loop bound in the minor groove and the target recognition domain loop being bound in the major groove. The cytosine of CpG sites is flipped out of the DNA and is inserts deeply into the catalytic pocket of DNMT3B. DNMT3L allosterically stimulates catalytic activity.

Gene Ontology: DNA (cytosine-5-)-methyltransferase activity (GO:0003886); catalytic complex (GO:1902494); nucleus (GO:0005634)

Components:
1. DNMT3B (DNA (cytosine-5)-methyltransferase 3B, UniProt Q9UBC3)
2. DNMT3L (Inactive DNA (cytosine-5)-methyltransferase DNMT3L, UniProt Q9UJW3)

Disease: Facioscapulohumeral muscular dystrophy 2 (FSHD2): A degenerative muscle disease characterized by slowly progressive weakness of the muscles of the face, upper-arm, and shoulder girdle. The onset of symptoms usually occurs in the first or second decade of life. Affected individuals usually present with impairment of upper extremity elevation. This tends to be followed by facial weakness, primarily involving the orbicularis oris and orbicularis oculi muscles. DNMT3B mutations lead to DUX4 expression in somatic tissues, including muscle cells, when an haplotype on chromosome 4 is permissive for DUX4 expression. Ectopic expression of DUX4 in skeletal muscle activates the expression of stem cell and germline genes, and, when overexpressed in somatic cells, DUX4 can ultimately lead to cell death.; Immunodeficiency-centromeric instability-facial anomalies syndrome 1 (ICF1): A rare disorder characterized by a variable immunodeficiency resulting in recurrent infections, facial anomalies, and branching of chromosomes 1, 9, and 16. Other variable symptoms include growth retardation, failure to thrive, and psychomotor retardation. Laboratory studies show limited hypomethylation of DNA in a small fraction of the genome in some, but not all, patients.
EC: 2.1.1.37
Rhea reactions: RHEA:13681
Reactome: R-HSA-5334136
PDB structures: 6U90, 6U8X, 6U8W, 6U8V, 6U8P
ChEMBL targets: CHEMBL3885560
Evidence: physical interaction evidence used in manual assertion (ECO:0000353); wwpdb:6U91
References: PMID 32620778, PMID 25383530, PMID 17713477, PMID 32083663, PMID 27768276